Regulon: NrdR regulon
Species: Sinorhizobium meliloti 1021
Database: RegPrecise 3
Biological process: Deoxyribonucleotide biosynthesis
Effector: Deoxyribonucleotides
Regulator family: NrdR
Regulator locus tag: SMc01771
Regulog: NrdR - Rhizobiales
Regulator type: Transcription factor
Regulation mode: repressor
Size: 1 genes in 1 operons
Method: comparative genomics reconstruction; positions are relative to the first gene's start codon

Regulated operons:
Operon nrdJ
  Sites: ACACAAGATATAGCGC at -407 (score 4.8); ATACTATATTTAGTGT at -161 (score 5.5); TCACAAGATACAGGAT at -130 (score 4.5)
  nrdJ (SMc01237): Ribonucleotide reductase of class II (coenzyme B12-dependent) (EC 1.17.4.1)
